Urea degradation in Methylocella silvestris (strain DSM 15510 / CIP 108128 / LMG 27833 / NCIMB 13906 / BL2)

Class: Nitrogen metabolism

Sub-pathway: CO(2) and NH(3) from urea (urease route)
Step 1 of 1: Urease subunit gamma, gene ureA (Msil_2013), UniProt B8EPV1, EC 3.5.1.5
  urea + 2 H2O + H(+) = hydrogencarbonate + 2 NH4(+) [RHEA:20557]
  Location: Cytoplasm
  Evidence for the pathway: by sequence model
Step 1 of 1: Urease subunit beta, gene ureB (Msil_2012), UniProt B8EPV0, EC 3.5.1.5
  urea + 2 H2O + H(+) = hydrogencarbonate + 2 NH4(+) [RHEA:20557]
  Location: Cytoplasm
  Evidence for the pathway: by sequence model
Step 1 of 1: Urease subunit alpha, gene ureC (Msil_2011), UniProt B8EPU9, EC 3.5.1.5
  urea + 2 H2O + H(+) = hydrogencarbonate + 2 NH4(+) [RHEA:20557]
  Cofactors: Ni cation
  Location: Cytoplasm
  Evidence for the pathway: by sequence model
